Possible Homo sapiens genes, matched automatically to the figure's text: STAT3, RELB, ADAM10, TCF4, CD44, PRKCB, CD86, SOX2

Caption: The mechanism of STAT3-related immune cells at in breast cancer TME. Three primer immune cells can be targeted when STAT3 influences the TME of breast cancer. The immune cells population, phenotypes and related gene expression were shaped in tumor milieu. a Node A: MDSCs conditioned by STAT3 cascade in TME induced paralysis of T lymphocytes, activity of CSCs, and carcinogenic factors generation. Meanwhile, the release of ROS might enhance the immunosuppression in various routes. b Node B: Intracellular STAT3 cascade in the macrophages affects the PGE2 and PD-L1 secretion, and induces the Sox2-positive CSCs in TME. Moreover, the HA and A-FABPs induced STAT3 activation is directly associated with TAMs formation and enables the interaction between tumor cells and macrophages, such as promoting TGF-β1 and HIF-1α generation. c Node C: STAT3 cascade suppressed DCs differentiation and deprived the DCs ability to stimulate T cells. Through inhibiting CD86 expression, STAT3 indirectly inhibited the CTLA-4 and promoted IFN-γ expression in TME. Moreover, FLT3L-induced DCs accumulated in immunization site and significantly increased the anti-tumor T cells response and remarkably delayed the tumor growth. The FL3TL/STAT3/Pu.1 cascade promote the differentiation and maturation of DCs, while FL3TL/STAT3 interacts with E2-2/Tcf4 pathway to enhance pDCs-related immune response. d Node D: STAT3 cascade in tumor cells inhibits the MDSCs in TME, which was directly mediated by intercellular G-CSF/IRF-8 function. The co-culture between tumor cells and DCs stimulated STAT3-related HER-2/neu, TGF-β1 and HIF-1α generation. Moreover, the macrophages related PEG2 in TME might stimulate PI3K/Akt pathway via the tumor surface EP4 receptor recognition, which was closely connected to breast cancer cells metastasis
Paper: Coordinated regulation of immune contexture: crosstalk between STAT3 and immune cells during breast cancer progression. Jing Jin, et al. Cell Commun Signal. 2021;19:50. PMC8101191, F2
Pathway figure: Coordinated regulation of immune contexture: crosstalk between STAT3 and immune cells during breast cancer progression
